ATP-dependent RNA helicase DDX55 (gene DDX55, UniProt Q8NHQ9, HMDBP11686, locus 12q24.31); also called DEAD box protein 55

Organism: Homo sapiens
EC: 3.6.4.13
Specific function: Probable ATP-binding RNA helicase.

Associated metabolites:
Adenosine triphosphate; Water; ADP; Phosphate

Gene Ontology:
Molecular function: ATP-dependent helicase activity; RNA binding; ATP binding